Core mechanism of sepsis-induced organ damage
The core role of central nervous system in sepsis-related organ damage. Fajuan Tang, et al. Front Immunol. 2025 Nov 21;16(NA). PMC12678122, F1

The core mechanism of sepsis-induced organ damage. Sepsis can lead to excessive activation of immune cells, such as macrophages and neutrophils, resulting in the release of high levels of pro-inflammatory factors like TNF-α and IL-1β. This cytokine storm damages endothelial cells, increases adhesion molecules, promotes microcirculation thrombosis, and causes ischemia and hypoxia, which can trigger multiple organ dysfunction. The inflammatory response also inhibits monocyte, T cell, and B cell functions, leading to immunosuppression that exacerbates sepsis. Additionally, sepsis activates cell death pathways that further increase inflammatory cytokine production. It also stimulates the glycolytic pathway to enhance lactate production, promoting macrophage activation via MCT1 transport

Possible Homo sapiens genes, matched automatically to the figure's text: IRF6, NFKB1, TLR4, TNF, IFNA17, IL1B, IL15, CMA1, SLC16A1, MCAT, MCTS1
